ALDH9A1 (Homo sapiens): relations recorded in HumanCyc
These relations were computed from reaction records, so a cited paper may support only one of the underlying steps.

ALDH9A1 catalyses a step that precedes the step catalysed by ABAT [PMID 7851425, 10702312]; CARNS1 [PMID 10702312, 20097752]; SLC32A1 [PMID 8786138, 10702312, 12586697, 12750892, 15383652].
ALDH9A1 controls consumption of 4-ammoniobutanal [PMID 8786138, 10702312].
ALDH9A1 controls production of gamma-aminobutyric acid zwitterion [PMID 10702312].